MNXR186182: reaction in the MetaNetX namespace

Reaction: N(epsilon)-GMP-L-lysine residue (MNXM1101106) + diphosphate (MNXM11) + 2 H(+) (MNXM1) = GTP (MNXM1103553) + BCCP-monomers (MNXM16230)
Mass and charge balanced.
Compounds:
- N(epsilon)-GMP-L-lysine residue (MNXM1101106; chebi:138294), C16H23N7O8P*2, charge -1, SMILES [*]N[C@@H](CCCCNP(=O)([O-])OC[C@H]1O[C@@H](N2C=NC3=C2N=C(N)NC3=O)[C@H](O)[C@@H]1O)C([*])=O
- diphosphate (MNXM11; chebi:33019), HO7P2, charge -3, SMILES [H]OP(=O)([O-])OP(=O)([O-])[O-]
- H(+) (MNXM1; mnx:PROTON), H, charge 1, SMILES [H+]
- GTP (MNXM1103553; chebi:37565), C10H12N5O14P3, charge -4, SMILES NC1=NC2=C(N=CN2[C@@H]2O[C@H](COP(=O)([O-])OP(=O)([O-])OP(=O)([O-])[O-])[C@@H](O)[C@H]2O)C(=O)N1
- BCCP-monomers (MNXM16230; seedM:cpd22422), C6H14N2O*2, charge 2, SMILES [*][NH2+][C@@H](CCCC[NH3+])C([*])=O

The same reaction in each source database:
- ModelSEED rxn45236: GTP + BCCP-monomers = PPi + 2 H+ + DNA-Ligase-L-lysine-guanylate
